Reaction: 3,7,24Thca Coenzyme A [side 1] = 3,7,24Thca Coenzyme A [side 2]
Mass and charge balanced. Transport between compartments.
Compounds:
- 3,7,24Thca Coenzyme A (MNXM744538; biggM:M00743), C48H80N7O20P3S, charge 0, SMILES CC(C(=O)SCCNC(=O)CCNC(=O)[C@H](O)C(C)(C)COP(=O)(O)OP(=O)(O)OC[C@H]1O[C@@H](N2C=NC3=C2N=CN=C3N)[C@H](O)[C@@H]1OP(=O)(O)O)C(O)CC[C@@H](C)C1CCC2C3C(CC[C@@]21C)[C@@]1(C)CC[C@@H](O)CC1C[C@H]3O

The same reaction in each source database:
- BiGG: 3,7,24Thca Coenzyme A [peroxisome] = 3,7,24Thca Coenzyme A [cytosol]

Names: HMR 1759

Source identifiers: BiGG HMR_1759
MetaNetX MNXR158449
